Taxiphyllin (cpd01278) in ModelSEED biochemistry

formula C14H17NO7, charge 0, mass 311.0; SMILES N#C[C@H](O[C@@H]1O[C@H](CO)[C@@H](O)[C@H](O)[C@H]1O)c1ccc(O)cc1; InChIKey NVLTYOJHPBMILU-GMDXDWKASA-N

Synonyms: (2R)-(beta-D-glucopyranosyloxy)(4-hydroxyphenyl)acetonitrile; (R)-4-Hydroxymandelonitrile beta-D-glucoside; (R)-4-hydroxymandelonitrile beta-D-glucoside; (R)-alpha-(beta-D-glucopyranosyloxy)-4-hydroxybenzeneacetonitrile; (R)-p-hydroxymandelonitrile-D-glucopyranoside

KEGG C01855; MetaCyc CPD-1103; ChEBI 16267

Formed in:
- UDP-glucose + 4-Hydroxymandelonitrile <=> UDP + H+ + Taxiphyllin (rxn01955, EC 2.4.1.178)
- UDP-glucose + (S)-4-Hydroxymandelonitrile <=> UDP + H+ + Taxiphyllin (rxn15358, EC 2.4.1.178)
- (S)-4-Hydroxymandelonitrile + UDP-GLUCOSE <=> UDP + H+ + Taxiphyllin (rxn17544, EC 2.4.1.178)
- UDP-glucose + (R)-4-hydroxymandelonitrile <=> UDP + H+ + Taxiphyllin (rxn43840, EC 2.4.1.178)
Consumed in:
- H2O + Taxiphyllin <=> HCN + beta-D-Glucose + p-Hydroxybenzaldehyde (rxn37735, EC 3.2.1.21)
- H2O + Taxiphyllin <=> D-Glucose + HCN + p-Hydroxybenzaldehyde (rxn48470)